Organism: Prochlorococcus marinus (strain MIT 9303)

Member: D-fructose 1,6-bisphosphatase class 2/sedoheptulose 1,7-bisphosphatase, gene P9303_16831, UniProt A2CAB7, EC 3.1.3.11, 3.1.3.37
  beta-D-fructose 1,6-bisphosphate + H2O = beta-D-fructose 6-phosphate + phosphate [RHEA:11064]
  D-sedoheptulose 1,7-bisphosphate + H2O = D-sedoheptulose 7-phosphate + phosphate [RHEA:17461]
  Cofactors: Mn(2+)

Pathway: Calvin cycle (carbohydrate biosynthesis) in Prochlorococcus marinus (strain MIT 9303).
